Relations of Homo sapiens RPS12P26 in Comparative Toxicogenomics Database, through Pathway Commons

RPS12P26 is affected by N-methyl-4-phenylpyridinium [PMID 24810058]; aristolochic acid A [PMID 33212167].